microRNA: hsa-miR-3127-5p
Species: Homo sapiens
Database: DIANA-TarBase

Experimentally supported targets (14):
- ANKRD12 (ankyrin repeat domain 12)
- CDON (cell adhesion associated, oncogene regulated)
- CYTIP (cytohesin 1 interacting protein)
- HLA-DQA1 (major histocompatibility complex, class II, DQ alpha 1)
- INSIG1 (insulin induced gene 1)
- KMT2A (lysine methyltransferase 2A)
- LRRC41 (leucine rich repeat containing 41)
- LRRK2 (leucine rich repeat kinase 2)
- METTL21A (methyltransferase 21A, HSPA lysine)
- SAP18 (Sin3A associated protein 18)
- SH3PXD2A (SH3 and PX domains 2A)
- TAB2 (TGF-beta activated kinase 1 (MAP3K7) binding protein 2)
- TPD52L2 (TPD52 like 2)
- UHMK1 (U2AF homology motif kinase 1)
